Induction, Male reproductive tract
Key event 1209, AOP-Wiki

Level of organisation: Organ
Organ: male reproductive system
Component: object male reproductive organ (UBERON:0003135), action increased
Upstream events: Induction, Doublesex1 gene
Downstream events: Increased, Male offspring

Part of:
- Juvenile hormone receptor agonism leading to male offspring induction associated population decline (AOP 201, as key event)